Pathway figure: Cartoon depicting the main structural features of the PMCA at resting [Ca2+]i (A) and elevated [Ca2+]i (B)
Paper: Calcitox-aging counterbalanced by endogenous farnesol-like sesquiterpenoids: An undervalued evolutionarily ancient key signaling pathway. Arnold De Loof. Commun Integr Biol. 2017;10(4):e1341024. PMC5595427, F4

Caption: Cartoon depicting the main structural features of the PMCA at resting [Ca2+]i (A) and elevated [Ca2+]i (B). The PMCA consists of an N-terminal domain, 10 transmembrane domains, 4 cytosolic loops and a regulatory C-terminal domain. When [Ca2+]i is elevated, the Ca/CaM binds to the autoinhibitory CaM-binding domain causing a conformational change which exposes the catalytic site which consists the ATP-binding sites and the aspartate residue that is phosphorylated during the reaction cycle. This increases the Ca2+-transporting activity of the PMCA. Reprinted under the Creative Commons Attribution-NonCommercial License from: Bruce J (2013) with thanks.
